Soluble guanylyl cyclase

Organism: Homo sapiens

Subunits
Guanylate cyclase soluble subunit alpha-2 (GUCY1A2, UniProt P33402), EC 4.6.1.2. Has guanylyl cyclase on binding to the beta-1 subunit. Isoform 2 acts as a negative regulator of guanylyl cyclase activity as it forms non-functional heterodimers with the beta subunits.
Guanylate cyclase soluble subunit alpha-3 (GUCY1A3, UniProt Q02108), 2 copies, EC 4.6.1.2
Guanylate cyclase soluble subunit beta-2 (GUCY1B2, UniProt O75343), EC 4.6.1.2
Guanylate cyclase soluble subunit beta-1 (GUCY1B3, UniProt Q02153), EC 4.6.1.2

Reactions catalysed
Guanosine triphosphate => Cyclic GMP

Regulation
Nitric oxide activates (+) Soluble guanylyl cyclase